Equation: 3-nitrotoluene + NADH + O2 = 4-methylcatechol + nitrite + NAD(+)
Left side:
- 3-nitrotoluene: CHEBI:39931; formula C7H7NO2, charge 0; SMILES Cc1cccc([N+](=O)[O-])c1
- NADH [NADH(2−)]: CHEBI:57945; formula C21H27N7O14P2, charge -2; SMILES NC(=O)C1=CN([C@@H]2O[C@H](COP(=O)([O-])OP(=O)([O-])OC[C@H]3O[C@@H](n4cnc5c(N)ncnc54)[C@H](O)[C@@H]3O)[C@@H](O)[C@H]2O)C=CC1
- O2 [dioxygen]: CHEBI:15379; formula O2, charge 0; SMILES O=O
Right side:
- 4-methylcatechol: CHEBI:17254; formula C7H8O2, charge 0; SMILES Cc1ccc(O)c(O)c1
- nitrite: CHEBI:16301; formula NO2, charge -1; SMILES O=N[O-]
- NAD(+) [NAD(1−)]: CHEBI:57540; formula C21H26N7O14P2, charge -1; SMILES NC(=O)c1ccc[n+]([C@@H]2O[C@H](COP(=O)([O-])OP(=O)([O-])OC[C@H]3O[C@@H](n4cnc5c(N)ncnc54)[C@H](O)[C@@H]3O)[C@@H](O)[C@H]2O)c1
Reaction SMILES (left to right): CC1=CC([N+](=O)[O-])=CC=C1.NC(=O)C1=CN([C@@H]2O[C@H](COP(=O)([O-])OP(=O)([O-])OC[C@H]3O[C@@H](N4C=NC5=C4N=CN=C5N)[C@H](O)[C@@H]3O)[C@@H](O)[C@H]2O)C=CC1.O=O>>CC1=CC(O)=C(O)C=C1.O=N[O-].NC(=O)C1=CC=C[N+]([C@@H]2O[C@H](COP(=O)([O-])OP(=O)([O-])OC[C@H]3O[C@@H](N4C=NC5=C4N=CN=C5N)[C@H](O)[C@@H]3O)[C@@H](O)[C@H]2O)=C1
Status: approved, chemically balanced.

Literature: PMID:11823201

Enzyme classification: EC 1.14.12.23, nitroarene dioxygenase
Cross-references: MetaCyc RXN-8814
Rhea entry RHEA:57772.
